Target: IGHJ1
Organism: Homo sapiens
Identifier: A0A0C4DH62
Protein name: Immunoglobulin heavy joining 1

Regulation collected from pathway and interaction resources:
- FOXP3 (Forkhead box protein P3) regulates transcription of IGHJ1 [HTRIdb; PMID 20554955]

Intercellular roles and location: cell surface, ecm, extracellular, plasma membrane, secreted